MNXR104732: Taurine transport via ABC system

Reaction: H(+) (MNXM1) [side 1] + taurine (MNXM282) [side 1] + ADP (MNXM40333) [side 1] + phosphate (MNXM9) [side 1] = taurine (MNXM282) [side 2] + ATP (MNXM3) [side 1] + H2O (WATER) [side 1]
Mass and charge balanced. Transport between compartments.
EC numbers: 3.6.3.36 (Transferred entry: 7.6.2.7); 3.A.1.17.-; 7.6.2.7 (ABC-type taurine transporter)

The same reaction in each source database:
- BiGG TAURabc (Taurine transport via ABC system): ADP C10H12N5O10P2 [cytosol] + H+ [cytosol] + Phosphate [cytosol] + Taurine C2H7NO3S [cytosol] = ATP C10H12N5O13P3 [cytosol] + H2O H2O [cytosol] + Taurine C2H7NO3S [extracellular]
- BiGG TAURabcpp (Taurine transport via ABC system (periplasm)): ADP C10H12N5O10P2 [cytosol] + H+ [cytosol] + Phosphate [cytosol] + Taurine C2H7NO3S [cytosol] = ATP C10H12N5O13P3 [cytosol] + H2O H2O [cytosol] + Taurine C2H7NO3S [periplasm]
- MetaCyc ABC-64-RXN: taurine [outside] + ATP [inside] + H2O [inside] => taurine [inside] + ADP [inside] + phosphate [inside] + H+ [inside]
- ModelSEED rxn05172 (ATP phosphohydrolase (taurine-importing); 3.6.3.36-RXN.ce; ABC-64-RXN.cp; Taurine-ABC transport; taurine transport via ABC system; taurine-transporting ATPase; transport of taurine (primary active atp)): H2O [inside] + ATP [inside] + Taurine [outside] = ADP [inside] + Phosphate [inside] + H+ [inside] + Taurine [inside]
- ModelSEED rxn09285 (ABC-64-RXN.cp; ATP phosphohydrolase (taurine-importing); Taurine-ABC transport; taurine transport via ABC system; taurine-transporting ATPase; transport of taurine (primary active atp)): H2O [inside] + ATP [inside] + Taurine [outside] = ADP [inside] + Phosphate [inside] + H+ [inside] + Taurine [inside]
- VMH TAURabc: Water [cytosol] + ATP [cytosol] + Taurine [extracellular] => h [cytosol] + ADP [cytosol] + hydrogenphosphate [cytosol] + Taurine [cytosol]
- VMH TAURabcpp: Water [cytosol] + ATP [cytosol] + Taurine [periplasm] => h [cytosol] + ADP [cytosol] + hydrogenphosphate [cytosol] + Taurine [cytosol]
